EC 2.4.1.43: polygalacturonate 4-alpha-galacturonosyltransferase (BRENDA)
Reaction: UDP-D-galacturonate + [(1->4)-alpha-D-galacturonosyl]n = UDP + [(1->4)-alpha-D-galacturonosyl]n+1
Class: Transferases > Glycosyltransferases > Hexosyltransferases
Synonyms: alpha-1,4-galacturonosyltransferase, alpha-1,4-galacturonosyltransferase1, alpha-1,4-galacturonosyltransferase7, diphosphogalacturonic acid:GalAT, galacturonosyltransferase, uridine diphosphogalacturonate-polygalacturonate alpha-, galacturonosyltransferase1, galacturonosyltransferase7, GalAT, GAUT1, homogalacturonan alpha-1,4-galacturonosyltransferase, homogalacturonan alpha-1,4-GalAT, pectin GalAT, UDP galacturonate-polygalacturonate alpha-galacturonosyltransferase, uridine diphosphogalacturonate-polygalacturonate alpha-galacturonosyltransferase
KEGG pathways: Amino sugar and nucleotide sugar metabolism
MetaCyc pathways: homogalacturonan biosynthesis

Protein in Vigna radiata var. radiata: mung beans [Villemez 1966]
Substrates and products in Vigna radiata var. radiata: UDP-D-galacturonic acid + (1,4-alpha-D-galacturonosyl)n -> UDP + (1,4-alpha-D-galacturonosyl)n+1 [Villemez 1966]
Metals and ions in Vigna radiata var. radiata: CoCl2 (slight stimulation) [Villemez 1966]; KCl (slight stimulation) [Villemez 1966]; MgCl2 (slight stimulation) [Villemez 1966]; MnCl2 (stimulation, optimal concentration: 1.7 mM) [Villemez 1966]; MnSO4 (stimulation) [Villemez 1966]; Na2SO4 (slight stimulation) [Villemez 1966]; NaCl (slight stimulation) [Villemez 1966]; NH4Cl (slight stimulation) [Villemez 1966]
Activators (+) in Vigna radiata var. radiata: bovine serum albumin (necessary in homogenization media) [Villemez 1966]; sucrose (400 mM, 5fold increase of activity) [Villemez 1966]
Inhibitors (-) in Vigna radiata var. radiata: CaCl2 (weak) [Villemez 1966]; CuSO4 (strong) [Villemez 1966]; diphosphate (weak) [Villemez 1966]; HgCl2 (strong) [Villemez 1966]; UDP (strong) [Villemez 1966]; UMP (strong) [Villemez 1966]; UTP (strong) [Villemez 1966]; ZnCl2 (weak) [Villemez 1966]
KM in Vigna radiata var. radiata: 0.0017 mM for UDP-D-galacturonic acid [Villemez 1966]
Specific activity in Vigna radiata var. radiata: highest specific activity in seedlings germinated for 3 days [Villemez 1966]
Source tissue in Vigna radiata var. radiata: seedling [Villemez 1966]
pH optimum in Vigna radiata var. radiata: 6 [Villemez 1966]
pH range in Vigna radiata var. radiata: 5.3-7 (33% of maximal activity at pH 5.3, 35% of maximal activity at pH 7.0) [Villemez 1966]
Temperature optimum in Vigna radiata var. radiata: 30 °C [Villemez 1966]
Thermal stability in Vigna radiata var. radiata: 24 h, complete inactivation [Villemez 1966]; 30 °C (20 min, complete inactivation) [Villemez 1966]; 37 °C (5 min, complete inactivation) [Villemez 1966]
Stability in Vigna radiata var. radiata: presence of bovine serum albumin is essential for preparation [Villemez 1966]
Storage in Vigna radiata var. radiata: -18°C, 1,7 mM MnCl2, 11 days, 35% loss of activity [Villemez 1966]; -18°C, approx. 3 weeks, complete inactivation [Villemez 1966]; -18°C, without MnCl2, 11 days, 60% loss of activity [Villemez 1966]
Purification in Vigna radiata var. radiata: partial [Villemez 1966]

Protein in Arabidopsis thaliana: cv. Columbia [Guillaumie 2003, Sterling 2005]; GAUT1 (Q9LE59) [Sterling 2006]; GAUT1 (Q9LE59), GAUT7 (Q9ZVI7) [Atmodjo 2011]
Natural substrates and products in Arabidopsis thaliana: UDP-D-galacturonate + (1,4-alpha-D-galacturonosyl)n -> UDP + (1,4-alpha-D-galacturonosyl)n+1 (involved in biosynthesis of pectin oligomers, overview) [Guillaumie 2003]
Substrates and products in Arabidopsis thaliana: UDP-D-galacturonate + (1,4-alpha-D-galacturonosyl)n -> UDP + (1,4-alpha-D-galacturonosyl)n+1 [Guillaumie 2003]; UDP-D-galacturonate + homogalacturonan -> ? [Sterling 2006]
Specific activity in Arabidopsis thaliana: 0.00095 µmol/min/mg (partially purified enzyme) [Guillaumie 2003]; GalAT filter assay based on the ability of homogalacturonan to bind to cetylpyridinium chloride [Sterling 2005]
Function in Arabidopsis thaliana: metabolism (pectin biosynthesis) [Atmodjo 2011]
Localisation in Arabidopsis thaliana: membrane [Sterling 2005, Sterling 2006]; Golgi apparatus (associated with galacturonosyltransferase7 in a complex, posttranslationally cleaved) [Atmodjo 2011]; Golgi membrane (associated with galacturonosyltransferase1 in a complex) [Atmodjo 2011]
Source tissue in Arabidopsis thaliana: cell suspension culture (from cells derived from leaf calli) [Guillaumie 2003]
Subunits in Arabidopsis thaliana: heterotrimer (1 * 75000, in a complex with posttranslationally cleaved galacturonosyltransferase1, SDS-PAGE, Western blot analysis) [Atmodjo 2011]; heterotrimer (2 * 60000, posttranslationally cleaved, in a complex with galacturonosyltransferase7, SDS-PAGE, Western blot analysis) [Atmodjo 2011]
Molecular weight in Arabidopsis thaliana: 60000 Da (2 * 60000, posttranslationally cleaved, in a complex with galacturonosyltransferase7, SDS-PAGE, Western blot analysis) [Atmodjo 2011]; 75000 Da (1 * 75000, in a complex with posttranslationally cleaved galacturonosyltransferase1, SDS-PAGE, Western blot analysis) [Atmodjo 2011]
pH optimum in Arabidopsis thaliana: 7.8 (assay at) [Guillaumie 2003]
Temperature optimum in Arabidopsis thaliana: 30 °C (assay at) [Guillaumie 2003]
Cloning in Arabidopsis thaliana: expression of GAUT1 cDNA in the human embryonic kidney cell line HEK293 [Sterling 2006]
Purification in Arabidopsis thaliana: partially from dark-grown cells [Guillaumie 2003]; partial [Sterling 2005]
Application in Arabidopsis thaliana: analysis (development of enzyme-bound solid-phase support containing long-pectic oligogalacturonides anchored to the resin material via disulfide-containing cleavable linker, enzyme is reversibly bound, for performance of solid-phase biosynthetic reaction to investigate the pectin oligomer biosynthesis, product identification by MALDI-TOF mass spectrometry, overview) [Guillaumie 2003]
Names used in Arabidopsis thaliana: alpha-1,4-galacturonosyltransferase [Guillaumie 2003]; GalAT [Guillaumie 2003, Sterling 2005]; diphosphogalacturonic acid:GalAT [Sterling 2006]; GAUT1 [Sterling 2006]; homogalacturonan alpha-1,4-galacturonosyltransferase [Sterling 2006]; homogalacturonan alpha-1,4-GalAT [Sterling 2006]; pectin GalAT [Sterling 2006]; alpha-1,4-galacturonosyltransferase1 [Atmodjo 2011]; alpha-1,4-galacturonosyltransferase7 [Atmodjo 2011]; galacturonosyltransferase1 [Atmodjo 2011]; galacturonosyltransferase7 [Atmodjo 2011]

Protein in Vigna angularis: azuki bean [Takeuchi 2001]
Substrates and products in Vigna angularis: UDP-D-galacturonic acid + (1,4-alpha-D-galacturonosyl)n -> UDP + (1,4-alpha-D-galacturonosyl)n+1 (acid-soluble polygalacturonic acid of 10000 Da is a better acceptor than acid-insoluble polygalacturonic acid of 70000 Da) [Takeuchi 2001]
Metals and ions in Vigna angularis: MnCl2 (5 mM, 40fold stimulation) [Takeuchi 2001]; Zn2+ (5 mM, 8fold stimulation) [Takeuchi 2001]
Activators (+) in Vigna angularis: Triton X-100 (0.5% acceptor acid-soluble polygalacturonic acid, 170% increase in activity) [Takeuchi 2001]; Triton X-102 (0.5%, acceptor acid-soluble polygalacturonic acid, 190% increase in activity) [Takeuchi 2001]
Inhibitors (-) in Vigna angularis: ADP (10 mM, 60% inhibition) [Takeuchi 2001]; ATP (10 mM, 83% inhibition) [Takeuchi 2001]; dithiothreitol (10 mM, 61% inhibition) [Takeuchi 2001]; EDTA (10 mM, 82% inhibition) [Takeuchi 2001]; EGTA (10 mM, 96% inhibition) [Takeuchi 2001]; GTP (10 mM, 80% inhibition) [Takeuchi 2001]; NaF (10 mM, 56% inhibition) [Takeuchi 2001]; S-adenosyl-L-methionine (2 mM, 10% inhibition) [Takeuchi 2001]; UTP (10 mM, 86% inhibition) [Takeuchi 2001]
KM in Vigna angularis: Km for acid-soluble polygalacturonic acid of 10000 Da: 0.02 mg/ml [Takeuchi 2001]; 0.14 mM for UDP-D-galacturonic acid [Takeuchi 2001]
Specific activity in Vigna angularis: 0.0013-0.002 µmol/min/mg (activity in microsomes) [Takeuchi 2001]
Localisation in Vigna angularis: membrane [Takeuchi 2001]; microsome [Takeuchi 2001]
Source tissue in Vigna angularis: seedling [Takeuchi 2001]
pH optimum in Vigna angularis: 6.8-7.8 (in the presence of 5 mM Mn2+ and 0.5% Triton X-100) [Takeuchi 2001]
Temperature optimum in Vigna angularis: 25-35 °C (in the presence of 5 mM Mn2+ and 0.5% Triton X-100) [Takeuchi 2001]
Thermal stability in Vigna angularis: 30 °C (90 min, 505 loss of activity) [Takeuchi 2001]; 45 °C (90 min, complete loss of activity) [Takeuchi 2001]

Protein in Nicotiana tabacum: L. cv. Samsun [Doong 1995, Sterling 2005]; studied in [Doong 1998, Scheller 1999]
Substrates and products in Nicotiana tabacum: UDP-D-galacturonic acid + (1,4-alpha-D-galacturonosyl)n -> UDP + (1,4-alpha-D-galacturonosyl)n+1 (product: at least 34-89% alpha-1,4-linked homogalacturonan of approx. 105000 Da) [Doong 1995]; UDP-D-galacturonic acid + (1,4-alpha-D-galacturonosyl)n -> UDP + (1,4-alpha-D-galacturonosyl)n+1 (acceptors are homogalacturonans with degrees of polymerization greater than 10, enzyme adds a single alpha-1,4-linked galacturonic acid residue onto homogalacturonan) [Doong 1998]; UDP-D-galacturonic acid + (1,4-alpha-D-galacturonosyl)n -> UDP + (1,4-alpha-D-galacturonosyl)n+1 (homogalaturonan synthesis by the solubilized enzyme occurs via the addition of D-galacturonic acid to the non-reducing end) [Scheller 1999]
Metals and ions in Nicotiana tabacum: KCl (25 mM, 76% stimulation) [Doong 1995]; MnCl2 (maximal activation at 0.25 mM) [Doong 1995]; NaCl (25 mM, 76% stimulation) [Doong 1995]
KM in Nicotiana tabacum: 0.0089 mM for UDP-D-galacturonic acid [Doong 1995]; 0.037 mM for UDP-D-galacturonic acid (solubilized enzyme) [Doong 1998]
Specific activity in Nicotiana tabacum: GalAT filter assay based on the ability of homogalacturonan to bind to cetylpyridinium chloride [Sterling 2005]
Localisation in Nicotiana tabacum: membrane [Doong 1998]; microsome [Scheller 1999]
Source tissue in Nicotiana tabacum: cell suspension culture (established from pith callus tissue) [Doong 1995]; cell suspension culture [Doong 1998, Scheller 1999]
pH optimum in Nicotiana tabacum: 7.8 [Doong 1995]; 6.3-7.8 (solubilized enzyme) [Doong 1998]
Temperature optimum in Nicotiana tabacum: 25-30 °C (second minor optimum at 45 or 50°C) [Doong 1995]
Thermal stability in Nicotiana tabacum: 50 °C (30 min, complete inactivation) [Doong 1995]
Purification in Nicotiana tabacum: solubilization from membranes with HEPES-buffer, pH 6.8, 40 mM CHAPS and 2 mM EDTA [Doong 1998]; partial [Sterling 2005]
Names used in Nicotiana tabacum: GalAT [Sterling 2005]

Protein in Petunia axillaris: studied in [Akita 2002]
Substrates and products in Petunia axillaris: UDP-D-galacturonic acid + fluorogenic pyridylaminated-oligogalacturonic acid -> ? (degree of polymerization 7-14, galacturonic acid is transferred onto the nonreducing end of fluorogenic pyridylaminated-oligogalacturonic acid through alpha-1,4-linkages) [Akita 2002]
Metals and ions in Petunia axillaris: Ca2+ (5 mM, 20% of activation with Mn2+) [Akita 2002]; CoCl2 [Akita 2002]; MgCl2 (5 mM, 20% of activation with Mn2+) [Akita 2002]; MnCl2 (5-10 mM, maximal activation, no activity without divalent cation) [Akita 2002]
KM in Petunia axillaris: 0.011 mM for fluorogenic pyridylaminated-oligogalacturonic acid (degree of polymerization: 14) [Akita 2002]; 0.013 mM for fluorogenic pyridylaminated-oligogalacturonic acid (degree of polymerization: 11) [Akita 2002]; 0.044 mM for fluorogenic pyridylaminated-oligogalacturonic acid (degree of polymerization: 7) [Akita 2002]; 0.17 mM for UDP-D-galacturonic acid [Akita 2002]
Source tissue in Petunia axillaris: pollen tube [Akita 2002]
pH optimum in Petunia axillaris: 7 (substrate fluorogenic pyridylaminated-oligogalacturonic acid) [Akita 2002]
Temperature optimum in Petunia axillaris: 30 °C [Akita 2002]
Temperature range in Petunia axillaris: 10-40 °C (approx. 40% of maximal activity at 10 and 40°C) [Akita 2002]

Protein in Pisum sativum: L. var. Alaska, pea [Sterling 2001]
Natural substrates and products in Pisum sativum: UDP-D-galacturonic acid + (1,4-alpha-D-galacturonosyl)n -> UDP + (1,4-alpha-D-galacturonosyl)n+1 (required for the biosynthesis of the cell wall pectic polysaccharide homogalacturonan) [Sterling 2001]
Substrates and products in Pisum sativum: UDP-D-galacturonic acid + (1,4-alpha-D-galacturonosyl)n -> UDP + (1,4-alpha-D-galacturonosyl)n+1 (enzyme synthesizes 1-4-linked alpha-D-galacturonan) [Sterling 2001]
Localisation in Pisum sativum: Golgi lumen (catalytic side resides within the lumen) [Sterling 2001]; membrane [Sterling 2001]
Source tissue in Pisum sativum: internode [Sterling 2001]; stem [Sterling 2001]

Protein in Cavia porcellus: studied in [Vessey 1973]
Substrates and products in Cavia porcellus: UDPgalacturonic acid + 4-nitrophenol -> UDP + 4-nitrophenyl-beta-D-galacturonide [Vessey 1973]
Activators (+) in Cavia porcellus: Mersalyl (maximal activation at 1 mM) [Vessey 1973]; Triton X-100 (0.06%, stimulation) [Vessey 1973]; UDP-N-acetylglucosamine (5 mM, stimulation) [Vessey 1973]
Source tissue in Cavia porcellus: liver [Vessey 1973]

Protein in Cucurbita moschata: Duchesne, cv. Tokyou-Kabocha [Ishii 2002]
Substrates and products in Cucurbita moschata: UDP-D-galacturonic acid + 2-aminobenzamide-labeled oligogalacturonide -> ? (degree of polymerization between 12 and 17) [Ishii 2002]
Localisation in Cucurbita moschata: microsome [Ishii 2002]
Source tissue in Cucurbita moschata: seedling [Ishii 2002]

References:
[Villemez 1966] Villemez, C.L.; Swanson, A.L.; Hassid, W.Z. Properties of a polygalacturonic acid-synthesizing enzyme system from Phaseolus aureus seedlings (1966), Arch. Biochem. Biophys., 116, 446-452.
[Doong 1995] Doong, R.L.; Liljebjelke, K.; Fralish, G.; Kumar, A.; Mohnen, D. Cell-free synthesis of pectin. Identification and partial characterization of polygalaturonate 4-alpha-galaturonosyltransferase and its products from membrane preparations of tobacco cell-suspension cultures (1995), Plant Physiol., 109, 141-152.
[Doong 1998] Doong, R.L.; Mohnen, D. Solubilization and characterization of a galacturonosyltransferase that synthesizes the pectic polysaccharide homogalacturonan (1998), Plant J., 13, 363-374.
[Scheller 1999] Scheller, H.V.; Doong, R.L.; Ridley, B.L.; Mohnen, D. Pectin biosynthesis. A solubilized alpha-1,4-galacturonosyltransferase from tobacco catalyzes the transfer of galacturonic acid from UDP-galacturonic acid onto the non-reducing end of homogalacturonan (1999), Planta, 207, 512-517.
[Takeuchi 2001] Takeuchi, Y.; Tsumuraya, Y. In vitro biosynthesis of homogalacturonan by a membrane-bound galacturonosyltransferase from epicotyls of azuki bean (2001), Biosci. Biotechnol. Biochem., 65, 1519-1527.
[Sterling 2001] Sterling, J.D.; Quigley, H.F.; Orellana, A.; Mohnen, D. The catalytic site of the pectin biosynthetic enzyme alpha-1,4-galacturonosyltransferase is located in the lumen of the Golgi (2001), Plant Physiol., 127, 360-371.
[Akita 2002] Akita, K.; Ishimizu, T.; Tsukamoto, T.; Ando, T.; Hase, S. Successive glycosyltransfer activity and enzymatic characterization of pectic polygalacturonate 4-alpha-galacturonosyltransferase solubilized from pollen tubes of Petunia axillaris using pyridylaminated oligogalacturonates as substrates (2002), Plant Physiol., 130, 374-379.
[Ishii 2002] Ishii, T. A sensitive and rapid bioassay of homogalacturonan synthase using 2-aminobenzamide-labeled oligogalacturonides (2002), Plant Cell Physiol., 43, 1386-1389.
[Vessey 1973] Vessey, D.A.; Zakim, D. The identification of a unique p-nitrophenol conjugating enzyme in guinea pig liver microsomes (1973), Biochim. Biophys. Acta, 315, 43-48.
[Guillaumie 2003] Guillaumie, F.; Sterling, J.D.; Jensen, K.J.; Thomas, O.R.T.; Mohnen, D. Solid-supported enzymatic synthesis of pectic oligogalacturonides and their analysis by MALDI-TOF mass spectrometry (2003), Carbohydr. Res., 338, 1951-1960.
[Sterling 2005] Sterling, J.D.; Lemons, J.A.; Forkner, I.F.; Mohnen, D. Development of a filter assay for measuring homogalacturonan: alpha-(1,4)-galacturonosltransferase activity (2005), Anal. Biochem., 343, 231-236.
[Sterling 2006] Sterling, J.D.; Atmodjo, M.A.; Inwood, S.E.; Kumar Kolli, V.S.; Quigley, H.F.; Hahn, M.G.; Mohnen, D. Functional identification of an Arabidopsis pectin biosynthetic homogalacturonan galacturonosyltransferase (2006), Proc. Natl. Acad. Sci. USA, 103, 5236-5241.
[Atmodjo 2011] Atmodjo, M.A.; Sakuragi, Y.; Zhu, X.; Burrell, A.J.; Mohanty, S.S.; Atwood, J.A.; Orlando, R.; Scheller, H.V.; Mohnen, D. Galacturonosyltransferase (GAUT)1 and GAUT7 are the core of a plant cell wall pectin biosynthetic homogalacturonan:galacturonosyltransferase complex (2011), Proc. Natl. Acad. Sci. USA, 108, 20225-20230.